A biochemical reaction

Equation:
Dehydrospermidine + [eIF5A-precursor]-lysine <=> N-(4-Aminobutylidene)-[eIF5A-precursor]-lysine + 1,3-Diaminopropane

Compounds:
- 1,3-Diaminopropane (C00986, C3H10N2)
- [eIF5A-precursor]-lysine (C07281, C7H13N3O2R2)
- Dehydrospermidine (C15853, C7H17N3)
- N-(4-Aminobutylidene)-[eIF5A-precursor]-lysine (C15854, C11H20N4O2R2)

Substrate-product pairs:
- 1,3-Diaminopropane / Dehydrospermidine (RC01859)
- [eIF5A-precursor]-lysine / N-(4-Aminobutylidene)-[eIF5A-precursor]-lysine (RC01859)

The reaction described above: dehydrospermidine:[enzyme]-lysine N-4-aminobutylidenetransferase
KEGG reaction R07479

Enzymes:
- deoxyhypusine synthase (EC 2.5.1.46)

Comment:
- the second step of multi-step reaction (see R05329, R07477+R07479+R07480+R07478)
- following after R07477
- subsequently R07480

Cross-references:
- RHEA: 52991
